Small molecule inhibitors against PD-1/PD-L1 immune checkpoints and current methodologies for their development: a review
Small molecule inhibitors against PD-1/PD-L1 immune checkpoints and current methodologies for their development: a review. Chang Liu, et al. Cancer Cell Int. 2021;21:239. PMC8077906, F1

The signaling pathway of PD-1/PD-L1. a PD-L1 consists of an extracellular domain, a transmembrane domain, and an intracytoplasmic region but lacks intracellular signaling. The intracytoplasmic region consists of three conserved sequences including RMLDVEKC, DTSSK, and QFEET motifs. The part of the RMLDVEKC motif and the entire DTSSK motif that have been identified by MotifFinder are RNA pol-like motifs. b Antigens are presented by APCs as antigenic peptides, which are recognized by the T-cell receptor (TCR; Signal 1). The second signal (Signal 2) is delivered when B7 (CD80 and CD86) on the APCs engage CD28 on the T cells

Automatic matches of the figure's words to Homo sapiens gene names (unchecked): CD4, LCK, MTOR, ZAP70, CD28
